One subsystem of iECW_1372, a genome-scale metabolic model of Escherichia coli W: 271 reactions and 10 genes (part 1 of 2).

- (R)-Propane-1,2-diol [extracellular space] <-> (R)-Propane-1,2-diol [periplasm]. (R)-Propane-1,2-diol transport via diffusion (extracellular to periplasm), encoded by phoE or ompF or ompN or ompC.
- (S)-Propane-1,2-diol [extracellular space] <-> (S)-Propane-1,2-diol [periplasm]. (S)-Propane-1,2-diol transport via diffusion (extracellular to periplasm), encoded by phoE or ompF or ompN or ompC.
- 2',3'-Cyclic AMP [extracellular space] <-> 2',3'-Cyclic AMP [periplasm]. 23cAMP transport via diffusion (extracellular to periplasm), encoded by phoE or ompF or ompN or ompC.
- 2',3'-Cyclic CMP [extracellular space] <-> 2',3'-Cyclic CMP [periplasm]. 23cCMP transport via diffusion (extracellular to periplasm), encoded by phoE or ompF or ompN or ompC.
- 2',3'-Cyclic GMP [extracellular space] <-> 2',3'-Cyclic GMP [periplasm]. 23cGMP transport via diffusion (extracellular to periplasm), encoded by phoE or ompF or ompN or ompC.
- 2',3'-Cyclic UMP [extracellular space] <-> 2',3'-Cyclic UMP [periplasm]. 23cUMP transport via diffusion (extracellular to periplasm), encoded by phoE or ompF or ompN or ompC.
- 2,3-diaminopropionate [extracellular space] <-> 2,3-diaminopropionate [periplasm]. 2,3-diaminopropionate transport via diffusion, encoded by phoE or ompF or ompN or ompC.
- 3,4-Dihydroxyphenylacetaldehyde [extracellular space] <-> 3,4-Dihydroxyphenylacetaldehyde [periplasm]. Dihydroxyphenylacetaldehyde transport via diffusion (extracellular to periplasm), encoded by phoE or ompF or ompN or ompC.
- 3 AMP [extracellular space] <-> 3 AMP [periplasm]. 3AMP transport via diffusion (extracellular to periplasm), encoded by phoE or ompF or ompN or ompC.
- 3 CMP [extracellular space] <-> 3 CMP [periplasm]. 3CMP transport via diffusion (extracellular to periplasm), encoded by phoE or ompF or ompN or ompC.
- Guanosine 3 phosphate [extracellular space] <-> Guanosine 3 phosphate [periplasm]. 3GMP transport via diffusion (extracellular to periplasm), encoded by ompF or ompN or ompC or phoE.
- Meso-2,6-Diaminoheptanedioate [extracellular space] <-> Meso-2,6-Diaminoheptanedioate [periplasm]. Meso-2,6-Diaminoheptanedioate transport via diffusion (extracellular to periplasm), encoded by phoE or ompF or ompN or ompC.
- 3-Hydroxypropanoate [extracellular space] <-> 3-Hydroxypropanoate [periplasm]. 3-hydroxypropionate transport via diffusion (extracellular to periplasm), encoded by ompN or ompF or ompC or phoE.
- L-alanine-D-glutamate-meso-2,6-diaminoheptanedioate [extracellular space] <-> L-alanine-D-glutamate-meso-2,6-diaminoheptanedioate [periplasm]. LalaDgluMdap (tripeptide) transport via diffusion (extracellular to periplasm), encoded by phoE or ompF or ompN or ompC.
- Acetoacetate [extracellular space] <-> Acetoacetate [periplasm]. Acetoacetate transport via diffusion (extracellular to periplasm), encoded by phoE or ompF or ompN or ompC.
- 3 UMP [extracellular space] <-> 3 UMP [periplasm]. 3UMP transport via diffusion (extracellular to periplasm), encoded by phoE or ompF or ompN or ompC.
- 4-Hydroxyphenylacetaldehyde [extracellular space] <-> 4-Hydroxyphenylacetaldehyde [periplasm]. 4-hydroxyphenylacetaldehyde transport via diffusion (extracellular to periplasm), encoded by phoE or ompF or ompN or ompC.
- Acetaldehyde [extracellular space] <-> Acetaldehyde [periplasm]. Acetaldehyde transport via diffusion (extracellular to periplasm), encoded by phoE or ompF or ompN or ompC.
- L-alanine-D-glutamate-meso-2,6-diaminoheptanedioate-D-alanine [extracellular space] <-> L-alanine-D-glutamate-meso-2,6-diaminoheptanedioate-D-alanine [periplasm]. LalaDgluMdapDala (pentapeptide) transport via diffusion (extracellular to periplasm), encoded by phoE or ompF or ompN or ompC.
- N-Acetyl-D-galactosamine 1-phosphate [extracellular space] <-> N-Acetyl-D-galactosamine 1-phosphate [periplasm]. N-acetyl-D-galactosamine 1-phosphate transport via diffusion (extracellular to periplasm), encoded by phoE or ompF or ompN or ompC.
- 5-Dehydro-D-gluconate [extracellular space] <-> 5-Dehydro-D-gluconate [periplasm]. 5-Dehydro-D-gluconate transport via diffusion (extracellular to periplasm), encoded by phoE or ompF or ompC or ompN.
- N-Acetyl-D-galactosamine [extracellular space] <-> N-Acetyl-D-galactosamine [periplasm]. N-acetyl-D-galactosamine transport via diffusion (extracellular to periplasm), encoded by phoE or ompF or ompN or ompC.
- N-Acetyl-D-glucosamine 1-phosphate [extracellular space] <-> N-Acetyl-D-glucosamine 1-phosphate [periplasm]. N-acetyl-D-glucosamine 1-phosphate transport via diffusion (extracellular to periplasm), encoded by phoE or ompF or ompN or ompC.
- 5-Methylthio-D-ribose [extracellular space] <-> 5-Methylthio-D-ribose [periplasm]. 5-Methylthio-D-ribose transport via proton diffusion (extracellular to periplasm), encoded by ompN or ompF or ompC or phoE.
- N-Acetyl-D-glucosamine [extracellular space] <-> N-Acetyl-D-glucosamine [periplasm]. N-Acetyl-D-glucosamine transport via diffusion (extracellular to periplasm), encoded by phoE or ompF or ompN or ompC.
- N-Acetyl-D-mannosamine [extracellular space] <-> N-Acetyl-D-mannosamine [periplasm]. N-acetyl-D-mannosamine transport via diffusion (extracellular to periplasm), encoded by phoE or ompF or ompN or ompC.
- N-Acetylmuramate [extracellular space] -> N-Acetylmuramate [periplasm]. N-acetylmuramate transport via diffusion (extracellular to periplasm), encoded by phoE or ompF or ompN or ompC.
- 4-Aminobutanoate [extracellular space] <-> 4-Aminobutanoate [periplasm]. 4-aminobutyrate transport via diffusion (extracellular to periplasm), encoded by phoE or ompF or ompN or ompC.
- O-Acetyl-L-serine [extracellular space] <-> O-Acetyl-L-serine [periplasm]. O-Acetyl-L-serine transport via diffusion (extracellular to periplasm), encoded by ompN or ompC or phoE or ompF.
- Acetate [extracellular space] <-> Acetate [periplasm]. Acetate transport via diffusion (extracellular to periplasm), encoded by phoE or ompF or ompN or ompC.
- Adenine [extracellular space] <-> Adenine [periplasm]. Adenine transport via diffusion (extracellular to periplasm), encoded by phoE or ompF or ompN or ompC.
- 2-Oxoglutarate [extracellular space] <-> 2-Oxoglutarate [periplasm]. Alpha-ketoglutarate transport via diffusion (extracellular to periplasm), encoded by phoE or ompF or ompN or ompC.
- D-Alanyl-D-alanine [extracellular space] <-> D-Alanyl-D-alanine [periplasm]. D-alanyl-D-alanine (DalaDala) transport via diffusion (extracellular to periplasm), encoded by phoE or ompF or ompN or ompC.
- L-Alanine [extracellular space] <-> L-Alanine [periplasm]. L-alanine transport via diffusion (extracellular to periplasm), encoded by phoE or ompF or ompN or ompC.
- Allantoin [extracellular space] <-> Allantoin [periplasm]. Allantoin transport via diffusion (extracellular to periplasm), encoded by phoE or ompF or ompN or ompC.
- D-Allose [extracellular space] <-> D-Allose [periplasm]. Allose transport via diffusion (extracellular to periplasm), encoded by phoE or ompF or ompN or ompC.
- Agmatine [extracellular space] <-> Agmatine [periplasm]. Agmatine transport via diffusion (extracellular to periplasm), encoded by phoE or ompF or ompN or ompC.
- AMP [extracellular space] <-> AMP [periplasm]. AMP transport via diffusion (extracellular to periplasm), encoded by ompC or ompF or ompN or phoE.
- N-Acetyl-D-glucosamine(anhydrous)N-Acetylmuramic acid [extracellular space] <-> N-Acetyl-D-glucosamine(anhydrous)N-Acetylmuramic acid [periplasm]. GlcNAc-anhMurNAc transport via diffusion (extracellular to periplasm), encoded by phoE or ompF or ompN or ompC.
- L-Asparagine [extracellular space] <-> L-Asparagine [periplasm]. L-asparagine transport via diffusion (extracellular to periplasm), encoded by phoE or ompF or ompN or ompC.
- Arsenite [extracellular space] <-> Arsenite [periplasm]. Arsenite transport via diffusion (extracellular to periplasm), encoded by phoE or ompF or ompN or ompC.
- Cadmium [extracellular space] <-> Cadmium [periplasm]. Cadmium (Cd+2) transport via diffusion (extracellular to periplasm), encoded by phoE or ompF or ompN or ompC.
- L-Aspartate [extracellular space] <-> L-Aspartate [periplasm]. L-aspartate transport via diffusion (extracellular to periplasm), encoded by phoE or ompF or ompN or ompC.
- Beta-Alanine [extracellular space] <-> Beta-Alanine [periplasm]. Beta-alanine transport via diffusion (extracellular to periplasm), encoded by phoE or ompF or ompN or ompC.
- Cys Gly [extracellular space] <-> Cys Gly [periplasm]. L-Cysteinylglycine transport via diffusion (extracellular to periplasm), encoded by phoE or ompF or ompN or ompC.
- Biotin [extracellular space] <-> Biotin [periplasm]. Biotin transport via diffusion (extracellular to periplasm), encoded by ompC or ompN or phoE or ompF.
- Choline [extracellular space] <-> Choline [periplasm]. Choline transport via diffusion (extracellular to periplasm), encoded by phoE or ompF or ompN or ompC.
- Butanesulfonate [extracellular space] <-> Butanesulfonate [periplasm]. Butanesulfonate transport via diffusion (extracellular to periplasm), encoded by phoE or ompF or ompN or ompC.
- Butyrate (n-C4:0) [extracellular space] <-> Butyrate (n-C4:0) [periplasm]. Butyrate transport via diffusion (extracellular to periplasm), encoded by phoE or ompF or ompN or ompC.
- N,N'-diacetylchitobiose [extracellular space] <-> N,N'-diacetylchitobiose [periplasm]. Chitobiose transport via diffusion (extracellular to periplasm), encoded by ompC or ompF or ompN or phoE.
- Citrate [extracellular space] <-> Citrate [periplasm]. Citrate transport via diffusion (extracellular to periplasm), encoded by phoE or ompF or ompN or ompC.
- Calcium [extracellular space] <-> Calcium [periplasm]. Calcium (Ca+2) transport via diffusion (extracellular to periplasm) (EC 3.6.3.8), encoded by phoE or ompF or ompN or ompC.
- Chloride [extracellular space] <-> Chloride [periplasm]. Chloride (Cl-1) transport via diffusion (extracellular to periplasm), encoded by phoE or ompF or ompN or ompC.
- CMP [extracellular space] <-> CMP [periplasm]. CMP transport via diffusion (extracellular to periplasm), encoded by phoE or ompF or ompN or ompC.
- Chloramphenicol [extracellular space] <-> Chloramphenicol [periplasm]. Chloramphenicol transport via diffusion (extracellular to periplasm), encoded by ompN or ompC or ompF or phoE.
- CO2 [extracellular space] <-> CO2 [periplasm]. CO2 transport via diffusion (extracellular to periplasm), encoded by phoE or ompF or ompN or ompC.
- Co2+ [extracellular space] <-> Co2+ [periplasm]. Cobalt (Co+2) transport via diffusion (extracellular to periplasm), encoded by phoE or ompF or ompN or ompC.
- Copper [extracellular space] <-> Copper [periplasm]. Copper (Cu+2) transport via diffusion (extracellular to periplasm), encoded by ompC or phoE or ompF or ompN.
- Cu+ [extracellular space] <-> Cu+ [periplasm]. Copper (Cu+1) transport via diffusion (extracellular to periplasm), encoded by phoE or ompF or ompN or ompC.
- Hydrogen cyanide [extracellular space] <-> Hydrogen cyanide [periplasm]. Cyanide transport via diffusion (extracellular to periplasm), encoded by phoE or ompF or ompN or ompC.
- Cyanate [extracellular space] <-> Cyanate [periplasm]. Cyanate transport via diffusion (extracellular to periplasm), encoded by phoE or ompF or ompN or ompC.
- D-Cysteine [extracellular space] <-> D-Cysteine [periplasm]. D-cysteine transport via diffusion (extracellular to periplasm), encoded by phoE or ompF or ompN or ompC.
- L-Cysteine [extracellular space] <-> L-Cysteine [periplasm]. L-cysteine transport via diffusion (extracellular to periplasm), encoded by phoE or ompF or ompN or ompC.
- D-Carnitine [extracellular space] <-> D-Carnitine [periplasm]. D-carnitine transport via diffusion (extracellular to periplasm), encoded by ompN or ompC or ompF or phoE.
- L-Carnitine [extracellular space] <-> L-Carnitine [periplasm]. L-carnitine transport via diffusion (extracellular to periplasm), encoded by phoE or ompF or ompN or ompC.
- Cytidine [extracellular space] <-> Cytidine [periplasm]. Cytidine transport via diffusion (extracellular to periplasm), encoded by phoE or ompF or ompN or ompC.
- Cytosine [extracellular space] <-> Cytosine [periplasm]. Cytosine transport via diffusion (extracellular to periplasm), encoded by phoE or ompF or ompN or ompC.
- D-Lactate [extracellular space] <-> D-Lactate [periplasm]. D-lactate transport via diffusion (extracellular to periplasm), encoded by phoE or ompF or ompN or ompC.
- 1,5-Diaminopentane [extracellular space] <-> 1,5-Diaminopentane [periplasm]. 1,5-Diaminopentane transport via diffusion (extracellular to periplasm), encoded by phoE or ompF or ompN or ompC.
- D-Alanine [extracellular space] <-> D-Alanine [periplasm]. D-Alanine transport via diffusion (extracellular to periplasm), encoded by phoE or ompF or ompN or ompC.
- DAMP [extracellular space] <-> DAMP [periplasm]. DAMP transport via diffusion (extracellular to periplasm), encoded by phoE or ompF or ompN or ompC.
- Decanoate (n-C10:0) [extracellular space] <-> Decanoate (n-C10:0) [periplasm]. Decanoate transport via diffusion (extracellular to periplasm), encoded by phoE or ompF or ompN or ompC.
- Arbutin [extracellular space] -> Arbutin [periplasm]. Arbutin transport via diffusion (extracellular to periplasm), encoded by ompC or ompN or phoE or ompF.
- DCMP [extracellular space] <-> DCMP [periplasm]. DCMP transport via diffusion (extracellular to periplasm), encoded by phoE or ompF or ompN or ompC.
- DIMP C10H12N4O7P [extracellular space] <-> DIMP C10H12N4O7P [periplasm]. DIMP transport via diffusion (extracellular to periplasm), encoded by phoE or ompF or ompN or ompC.
- 2-Dehydro-3-deoxy-D-gluconate [extracellular space] <-> 2-Dehydro-3-deoxy-D-gluconate [periplasm]. 2-dehydro-3-deoxy-D-gluconate transport via diffusion (extracellular to periplasm), encoded by ompF or ompN or ompC or phoE.
- Deoxyinosine [extracellular space] <-> Deoxyinosine [periplasm]. Deoxyinosine transport via diffusion (extracellular to periplasm), encoded by phoE or ompF or ompN or ompC.
- DGMP [extracellular space] <-> DGMP [periplasm]. DGMP transport via diffusion (extracellular to periplasm), encoded by phoE or ompF or ompN or ompC.
- Dimethyl sulfoxide [extracellular space] <-> Dimethyl sulfoxide [periplasm]. Dimethyl sulfoxide transport via diffusion (extracellular to periplasm), encoded by phoE or ompF or ompN or ompC.
- Deoxyguanosine [extracellular space] <-> Deoxyguanosine [periplasm]. Deoxyguanosine transport via diffusion (extracellular to periplasm), encoded by phoE or ompF or ompN or ompC.
- Dimethyl sulfide [extracellular space] <-> Dimethyl sulfide [periplasm]. Dimethyl sulfide transport via diffusion (extracellular to periplasm), encoded by phoE or ompF or ompN or ompC.
- L-Arabinose [extracellular space] <-> L-Arabinose [periplasm]. L-arabinose transport via diffusion (extracellular to periplasm), encoded by phoE or ompF or ompN or ompC.
- Dihydroxyacetone [extracellular space] <-> Dihydroxyacetone [periplasm]. Dihydroxyacetone transport via diffusion (extracellular to periplasm), encoded by phoE or ompF or ompN or ompC.
- Dopamine [extracellular space] <-> Dopamine [periplasm]. Dopamine transport via diffusion (extracellular to periplasm), encoded by phoE or ompF or ompN or ompC.
- Doxorubicin [extracellular space] <-> Doxorubicin [periplasm]. Doxorubicin transport via diffusion (extracellular to periplasm), encoded by ompN or ompC or ompF or phoE.
- D-Serine [extracellular space] <-> D-Serine [periplasm]. D-serine transport via diffusion (extracellular to periplasm), encoded by phoE or ompF or ompN or ompC.
- DTMP [extracellular space] <-> DTMP [periplasm]. DTMP transport via diffusion (extracellular to periplasm), encoded by phoE or ompF or ompN or ompC.
- DUMP [extracellular space] <-> DUMP [periplasm]. DUMP transport via diffusion (extracellular to periplasm), encoded by phoE or ompF or ompN or ompC.
- L-Arginine [extracellular space] <-> L-Arginine [periplasm]. L-arginine transport via diffusion (extracellular to periplasm), encoded by phoE or ompF or ompN or ompC.
- L-Ascorbate [extracellular space] <-> L-Ascorbate [periplasm]. L-ascorbate transport via diffusion (extracellular to periplasm), encoded by phoE or ompF or ompN or ompC.
- Formaldehyde [extracellular space] <-> Formaldehyde [periplasm]. Formaldehyde transport via diffusion (extracellular to periplasm), encoded by phoE or ompF or ompN or ompC.
- Ethanolamine [extracellular space] <-> Ethanolamine [periplasm]. Ethanolamine transport via diffusion (extracellular), encoded by phoE or ompF or ompN or ompC.
- Ethanesulfonate [extracellular space] <-> Ethanesulfonate [periplasm]. Ethanesulfonate transport via diffusion (extracellular to periplasm), encoded by phoE or ompF or ompN or ompC.
- Ethanol [extracellular space] <-> Ethanol [periplasm]. Ethanol transport via diffusion (extracellular to periplasm), encoded by phoE or ompF or ompN or ompC.
- Iron (Fe3+) [extracellular space] <-> Iron (Fe3+) [periplasm]. Iron (III) transport via diffusion (extracellular to periplasm), encoded by phoE or ompF or ompN or ompC.
- D-Fructose 6-phosphate [extracellular space] <-> D-Fructose 6-phosphate [periplasm]. Fructose 6-phosphate transport via diffusion (extracellular to periplasm), encoded by phoE or ompF or ompN or ompC.
- Fe2+ [extracellular space] <-> Fe2+ [periplasm]. Iron (II) transport via diffusion (extracellular to periplasm), encoded by phoE or ompF or ompN or ompC.
- D-Fructose [extracellular space] <-> D-Fructose [periplasm]. D-fructose transport via diffusion (extracellular to periplasm), encoded by phoE or ompF or ompN or ompC.
- L-Fucose [extracellular space] <-> L-Fucose [periplasm]. L-fucose transport via diffusion (extracellular to periplasm), encoded by phoE or ompF or ompN or ompC.
- Beta D-Galactose [extracellular space] <-> Beta D-Galactose [periplasm]. Beta D-galactose transport via diffusion (extracellular to periplasm), encoded by phoE or ompF or ompN or ompC.
- Fumarate [extracellular space] <-> Fumarate [periplasm]. Fumarate transport via diffusion (extracellular to periplasm), encoded by phoE or ompF or ompN or ompC.
- Fusidic acid [extracellular space] <-> Fusidic acid [periplasm]. Fusidic acid transport via diffusion (extracellular to periplasm), encoded by ompN or ompC or ompF or phoE.
- L-Galactonate [extracellular space] <-> L-Galactonate [periplasm]. L-galactonate transport via diffusion (extracellular to periplasm), encoded by ompC or ompN or ompF or phoE.
- D-Galactonate [extracellular space] <-> D-Galactonate [periplasm]. D-galactonate transport via diffusion (extracellular to periplasm), encoded by phoE or ompF or ompN or ompC.
- D-Glucose 1-phosphate [extracellular space] <-> D-Glucose 1-phosphate [periplasm]. D-glucose 1-phosphate transport via diffusion, encoded by phoE or ompF or ompN or ompC.
- D-Galactarate [extracellular space] <-> D-Galactarate [periplasm]. D-galactarte transport via diffusion (extracellular to periplasm), encoded by phoE or ompF or ompN or ompC.
- Galactitol [extracellular space] <-> Galactitol [periplasm]. Galactitol transport via diffusion (extracellular to periplasm), encoded by phoE or ompF or ompN or ompC.
- D-Galacturonate [extracellular space] <-> D-Galacturonate [periplasm]. D-galacturonate transport via diffusion (extracellular to periplasm), encoded by phoE or ompF or ompN or ompC.
- Sn-Glycero-3-phosphocholine [extracellular space] <-> Sn-Glycero-3-phosphocholine [periplasm]. Glycero-3-phosphocholine transport via diffusion (extracellular to periplasm), encoded by phoE or ompF or ompN or ompC.
- D-Galactose [extracellular space] <-> D-Galactose [periplasm]. D-galactose transport via diffusion (extracellular to periplasm), encoded by phoE or ompF or ompN or ompC.
- D-Glucosamine 6-phosphate [extracellular space] <-> D-Glucosamine 6-phosphate [periplasm]. D-glucosamine 6-phosphate transport via diffusion (extracellular to periplasm), encoded by phoE or ompF or ompN or ompC.
- D-Glucosamine [extracellular space] <-> D-Glucosamine [periplasm]. D-glucosamine transport via diffusion (extracellular to periplasm), encoded by phoE or ompF or ompN or ompC.
- Sn-Glycero-3-phosphoethanolamine [extracellular space] <-> Sn-Glycero-3-phosphoethanolamine [periplasm]. Glycero-3-phosphoethanolamine transport via diffusion (extracellular to periplasm), encoded by ompF or ompN or ompC or phoE.
- Glycerophosphoglycerol [extracellular space] <-> Glycerophosphoglycerol [periplasm]. Glycerophoglycerol transport via diffusion (extracellular to periplasm), encoded by phoE or ompF or ompN or ompC.
- Sn-Glycero-3-phospho-1-inositol [extracellular space] <-> Sn-Glycero-3-phospho-1-inositol [periplasm]. Glycero-3-phospho-1-inositol transport via diffusion (extracellular to periplasm), encoded by phoE or ompF or ompN or ompC.
- Gamma-butyrobetaine [extracellular space] <-> Gamma-butyrobetaine [periplasm]. Gamma-butyrobetaine transport via diffusion (extracellular to periplasm), encoded by phoE or ompF or ompN or ompC.
- Glycerophosphoserine [extracellular space] <-> Glycerophosphoserine [periplasm]. Glycerophosphserine transport via diffusion (extracellular to periplasm), encoded by phoE or ompF or ompN or ompC.
- GDP [extracellular space] <-> GDP [periplasm]. GDP transport via diffusion (extracellular to periplasm), encoded by ompN or ompC or ompF or phoE.
- D-Glucose 6-phosphate [extracellular space] <-> D-Glucose 6-phosphate [periplasm]. Glucose 6-phosphate transport via diffusion (extracellular to periplasm), encoded by phoE or ompF or ompN or ompC.
- Alpha-D-Galactose 1-phosphate [extracellular space] <-> Alpha-D-Galactose 1-phosphate [periplasm]. D-galactose 1-phosphate transport via diffusion (extracellular to periplasm), encoded by phoE or ompF or ompN or ompC.
- D-Glucarate [extracellular space] <-> D-Glucarate [periplasm]. D-glucarate transport via diffusion (extracellular to periplasm), encoded by phoE or ompF or ompN or ompC.
- D-Gluconate [extracellular space] <-> D-Gluconate [periplasm]. D-gluconate transport via diffusion (extracellular to periplasm), encoded by phoE or ompF or ompN or ompC.
- D-Glucuronate 1-phosphate [extracellular space] <-> D-Glucuronate 1-phosphate [periplasm]. D-glucuronate 1-phosphate transport via diffusion (extracellular to periplasm), encoded by phoE or ompF or ompN or ompC.
- D-Glucuronate [extracellular space] <-> D-Glucuronate [periplasm]. D-glucuronat transport via diffusion (extracellular to periplasm), encoded by phoE or ompF or ompN or ompC.
- D-Glucose [extracellular space] <-> D-Glucose [periplasm]. Glucose transport via diffusion (extracellular to periplasm), encoded by phoE or ompF or ompN or ompC.
- Glycolate [extracellular space] <-> Glycolate [periplasm]. Glycolate transport via diffusion (extracellular to periplasm), encoded by phoE or ompF or ompN or ompC.
- Glycerol [extracellular space] <-> Glycerol [periplasm]. Glycerol transport via diffusion (extracellular to periplasm), encoded by phoE or ompF or ompN or ompC.
- L-Glutamine [extracellular space] <-> L-Glutamine [periplasm]. L-glutamine transport via diffusion (extracellular to periplasm), encoded by phoE or ompF or ompN or ompC.
- Glycine [extracellular space] <-> Glycine [periplasm]. Glycine transport via diffusion (extracellular to periplasm), encoded by phoE or ompF or ompN or ompC.
- GMP [extracellular space] <-> GMP [periplasm]. GMP transport via diffusion (extracellular to periplasm), encoded by ompN or ompC or phoE or ompF.
- L-Glutamate [extracellular space] <-> L-Glutamate [periplasm]. L-glutamate transport via diffusion (extracellular to periplasm), encoded by phoE or ompF or ompN or ompC.
- D-Glyceraldehyde [extracellular space] <-> D-Glyceraldehyde [periplasm]. Glyceraldehyde transport via diffusion (extracellular to periplasm), encoded by phoE or ompF or ompN or ompC.
- Glycine betaine [extracellular space] <-> Glycine betaine [periplasm]. Glycine betaine transport via diffusion (extracellular to periplasm), encoded by phoE or ompF or ompN or ompC.

Subsystem: Transport, Outer Membrane Porin